ECM1 (SGD:S000000055)
Organism: Saccharomyces cerevisiae S288C
Type: Gene Ontology causal activity model

Annotated activities:
- ECM1 acts in ribosomal large subunit export from nucleus [PMID 20348449]
- ECM1 has preribosome binding [PMID 35139378]
Other statements:
- ECM1 (located in nucleolus) [PMID 11583615]
- ECM1 (located in nucleus) [PMID 11583615]
- ECM1 (part of preribosome, large subunit precursor) [PMID 20348449]